HB4 (cpd25818) in ModelSEED biochemistry

formula C26H31O5, charge -1, mass 424.0; SMILES COc1c([O-])c(C=O)c2c(c1C(C)C)C(=O)C1(C)C(CC=C(C)C1CC=C(C)C)C2=O; InChIKey LTDXHSVIDXPYBK-UHFFFAOYSA-M

Synonyms: heliocide B4

MetaCyc CPD-9748

Formed in:
- beta-Ocimene + hemigossypolone-6-methyl ether => 3 H+ + HB4 (rxn25429)
- beta-Ocimene + Acceptor + hemigossypolone-6-methyl ether <=> HB4 + Donor-H2 (rxn43117)